2',3'-Cyclic AMP
KEGG compound C02353

Properties:
Formula: C10H12N5O6P
Exact mass: 329.0525
Mol weight: 329.21

Reactions:
2',3'-Cyclic AMP + H2O <=> 3'-AMP (R03537, EC 3.1.4.16)

Pathways:
Purine metabolism (map00230)
Metabolic pathways (map01100)

Classification:
Compounds with biological roles > Nucleic acids > Cyclic nucleotides > 2',3'-Cyclic nucleotides

Cross-references:
PubChem: 5400
ChEBI: 175195 27844
PDB-CCD: ACK[PDBj]
J-GLOBAL: J205.905C
